Reaction: cis-enol-3-oxomelilotoyl-CoA (MNXM10113) = H(+) (MNXM1) + CoA (MNXM727276) + 4-hydroxycoumarin (MNXM729045)
Mass and charge balanced.
Compounds:
- cis-enol-3-oxomelilotoyl-CoA (MNXM10113; metacycM:CPD-12114), C30H38N7O19P3S, charge -4, SMILES CC(C)(COP(=O)([O-])OP(=O)([O-])OC[C@H]1O[C@@H](N2C=NC3=C2N=CN=C3N)[C@H](O)[C@@H]1OP(=O)([O-])[O-])[C@@H](O)C(=O)NCCC(=O)NCCSC(=O)/C=C(\O)C1=C(O)C=CC=C1
- H(+) (MNXM1; mnx:PROTON), H, charge 1, SMILES [H+]
- CoA (MNXM727276; chebi:57287), C21H32N7O16P3S, charge -4, SMILES CC(C)(COP(=O)([O-])OP(=O)([O-])OC[C@H]1O[C@@H](N2C=NC3=C2N=CN=C3N)[C@H](O)[C@@H]1OP(=O)([O-])[O-])[C@@H](O)C(=O)NCCC(=O)NCCS
- 4-hydroxycoumarin (MNXM729045; chebi:77858), C9H5O3, charge -1, SMILES O=C1C=C([O-])C2=C(C=CC=C2)O1

The same reaction in each source database:
- MetaCyc: cis-enol-3-oxomelilotoyl-CoA => 4-hydroxycoumarin + coenzyme A
- ModelSEED: cis-enol-3-oxomelilotoyl-CoA = CoA + 4-coumarinol

Names: RXN-11173.c

Source identifiers: MetaCyc RXN-11173, ModelSEED rxn21459
MetaNetX MNXR116759
